Synthesis of GDP-mannose

Organism: Homo sapiens
Source: Reactome R-HSA-446205; GO: GDP-mannose biosynthetic process (GO:0009298)

Parent pathway: Synthesis of substrates in N-glycan biosythesis

GDP-mannose is the mannose donor for the first 5 mannose addition reactions in the N-glycan precursor synthesis, and also for the synthesis of Dolichyl-phosphate-mannose involved in other mannose transfer reactions. It is synthesized from fructose 6-phosphate and GTP in three steps.

Steps in order:

Reaction 1: MPI isomerises Fru6P to Man6P
Mannose-6-phosphate isomerase (MPI) isomerises fructose 6-phosphate (Fru6P) to mannose 6-phosphate (Man6P) (Proudfoot et al. 1994). Defects in this gene are associated with congenital disorder of glycosylation type 1B (CDG1B). Oral administration of mannose is an efficient therapy against this defect (Schollen et al. 2000).
Inputs: Fru(6)P
Outputs: Man6P
Location: cytosol
Enzyme or catalyst: MPI, mannose-6-phosphate isomerase activity (EC 5.3.1.8)
Where:
  Fru(6)P = beta-D-fructofuranose 6-phosphate(2-)
  Man6P = D-mannopyranose 6-phosphate(2-)
References, PMID: 8307007, 10980531
Follows, from another pathway: GPI dimer isomerizes G6P (in Glycolysis)
Next: step 3

Reaction 2: HK1 phosphorylates Mannose to Man6P
Cytosolic hexokinase 1 (HK1) catalyzes the phosphorylation of mannose (Man) to form D-mannose 6-phosphate (Man6P). The properties of the human enzyme are inferred from those of its better-studied rat ortholog (Abraham et al. 1961, 1964).
Inputs: Man + ATP
Outputs: ADP + Man6P + H+
Location: cytosol
Enzyme or catalyst: HK1, mannokinase activity (EC 2.7.1.7)
Where:
  Man = D-mannopyranose
References, PMID: 14191428, 13681085
Follows, from another pathway: SLC5A10 cotransports Na+ with Man, Fru from extracellular region to cytosol (in Cellular hexose transport); Co-transport (influx) of glucose/mannose and Na+ ions by SGLT4 (in Cellular hexose transport)
Next: step 3

Reaction 3: PMM1,2 isomerise Man6P to Man1P
Cytosolic phosphomannomutases 1 and 2 (PMM1 and PMM2) catalyse the isomerisation of mannose 6-phosphate (Man6P) to mannose 1-phosphate (Man1P) (Silvaggi et al. 2006, Wada & Sakamoto 1997, Matthijs et al. 1997). Mutations in the PMM2 gene are one of the causes of Jaeken syndrome, a disease of glycosylation, type CDGIa. (Matthijs et al. 1997b).
Inputs: Man6P
Outputs: Man1P
Location: cytosol
Enzyme or catalyst: PMM1,2, phosphomannomutase activity (EC 5.4.2.8)
Where:
  Man1P = alpha-D-mannose 1-phosphate(2-)
  PMM1,2 = any of PMM1, PMM2
References, PMID: 9070917, 9119384, 9140401, 16540464
Next: step 4

Reaction 4: GMPPB converts Mannose-1-phosphate to GDP-Mannose
Cytosolic mannose 1-phosphate is converted to GDP-Mannose by the mannose-1-phosphate guanyltransferase complex (GMPP). This complex consists of subunits of two closely related proteins, GMPPA and GMPPB (Verachtert H et al, 1966; Ning B and Elbein AD, 2000). Indirect evidence from patients expressing mutant forms of the proteins indicates that the guanyltransferase reaction is mediated by GMPPB while GMPPA has a regulatory function (Koehler et al. 2013). More recent structural studies of the human GMPP complex (Zheng et al. 2021) have shown that GMPPA subunits switch from a GTP-bound form (annotated here) that stimulates catalytic activity of GMPPB subunits to a GDP-mannose bound form that inhibits activity, providing a product-mediated feedback inhibition of this biosynthetic reaction.
Inputs: GTP + Man1P + H+
Outputs: GDP-Man + PPi
Location: cytosol
Enzyme or catalyst: GMPP, mannose-1-phosphate guanylyltransferase (GTP) activity (active unit: GMPPB) (EC 2.7.7.13)
Activators (+): GTP (active unit: GMPPA)
Inhibited by: GDP-Man (active unit: GMPPA)
Where:
  GDP-Man = GDP-alpha-D-mannose(2-)
  GMPP = complex of 4 GMPPA, 8 GMPPB
References, PMID: 24035193, 11082198, 33986552, 5946626

Participating genes (6): GMPPA, GMPPB, HK1, MPI, PMM1, PMM2